MNXR195253: reaction in the MetaNetX namespace

Reaction: 2 Reduced acceptor + Protein dithiol + sulfite = Protein disulfide + hydrogen sulfide + 2 Acceptor + 3 H2O
Not balanced or not checked.
EC numbers: 1.8.99

The same reaction in each source database:
- SABIO-RK 15883: H+ + Sulfite + 2 Reduced acceptor + Protein dithiol = 3 H2O + Hydrogen sulfide + 2 Acceptor + Protein disulfide
